Organism: Homo sapiens
Source: CollecTRI2
Regulator class: DNA-binding transcription factor
Content: signed links from curated resources and from text mining of abstracts (ExTRI2); counts in brackets are statements of an increase or a decrease

Activated targets (71):
- SERPINA3 (serpin family A member 3): ExTRI2; PMID 8611141
- CCL2 (C-C motif chemokine ligand 2): ExTRI2 (2 up, 0 down); PMID 12145301, 15829559
- GCLC (glutamate-cysteine ligase catalytic subunit): ExTRI2; PMID 15854410
- KNG1 (kininogen 1): ExTRI2 (2 up, 0 down); PMID 8413271
- HSF1 (heat shock transcription factor 1): ExTRI2; PMID 23055521
- LDLR (low density lipoprotein receptor): NTNU Curated; PMID 10671569
- SST (somatostatin): ExTRI2, TFactS (2 up, 0 down); PMID 7799950
- EDNRB (endothelin receptor type B): ExTRI2; PMID 11093771, 11457849
- IVL (involucrin): NTNU Curated; PMID 10037704
- PSG6 (pregnancy specific beta-1-glycoprotein 6): NTNU Curated; PMID 7646815
- ICAM1 (intercellular adhesion molecule 1): ExTRI2; PMID 12843783
- CXCL8 (C-X-C motif chemokine ligand 8): ExTRI2, CytReg, NTNU Curated (4 up, 0 down); PMID 12177065, 8207232
- EIF4EBP1 (eukaryotic translation initiation factor 4E binding protein 1): ExTRI2 (2 up, 0 down); PMID 34743716
- CCND1 (cyclin D1): ExTRI2 (3 up, 0 down); PMID 1431100, 33163273, 11906187
- TFAP2A (transcription factor AP-2 alpha): ExTRI2, NTNU Curated; PMID 2511432, 2606350
- XDH (xanthine dehydrogenase): ExTRI2 (2 up, 0 down); PMID 9512555, 7667089
- ORM1 (orosomucoid 1): ExTRI2 (3 up, 0 down); PMID 1718961, 1597449, 9726249, 1717823
- CYP24A1 (cytochrome P450 family 24 subfamily A member 1): ExTRI2; PMID 15601867, 20564225
- FAS (Fas cell surface death receptor): ExTRI2, NTNU Curated (5 up, 0 down); PMID 11473033, 8567694
- IGFBP5 (insulin like growth factor binding protein 5): ExTRI2; PMID 15956342
- ERCC5 (ERCC excision repair 5, endonuclease): ExTRI2, NTNU Curated (2 up, 0 down); PMID 17893230, 16255782
- AKR1A1 (aldo-keto reductase family 1 member A1): ExTRI2 (2 up, 0 down); PMID 7748348, 1654768
- ADH1C (alcohol dehydrogenase 1C (class I), gamma polypeptide): ExTRI2 (5 up, 0 down); PMID 8466483, 7646058, 1586166
- IGF1 (insulin like growth factor 1): ExTRI2; PMID 15716114
- CYP2D6 (cytochrome P450 family 2 subfamily D member 6 (gene/pseudogene)): ExTRI2; PMID 16006567, 9121452
- IL6 (interleukin 6): ExTRI2, TFactS, CytReg, NTNU Curated (5 up, 3 down); PMID 12177065, 22558159, 9918531, 1718961
- HP (haptoglobin): ExTRI2 (3 up, 1 down); PMID 1718961, 11559710, 10364455, 19545490, 11027530
- C3 (complement C3): NTNU Curated (2 up, 0 down); PMID 18247123
- ALB (albumin): ExTRI2 (2 up, 0 down); PMID 7619063, 8997490, 1588973, 19087426, 2121606
- CERS6 (ceramide synthase 6): ExTRI2 (3 up, 0 down); PMID 33934437
- PRLR (prolactin receptor): NTNU Curated; PMID 21238538
- SOD2 (superoxide dismutase 2): ExTRI2; PMID 16174294
- PXN (paxillin): ExTRI2; PMID 22437320
- NOS2 (nitric oxide synthase 2): ExTRI2, NTNU Curated (13 up, 0 down); PMID 10198420, 11474579, 9590244, 11742807, 12048217, 16174294, 11834703, 9134219 and 4 more
- EDN1 (endothelin 1): NTNU Curated; PMID 11097113
- SFTPD (surfactant protein D): TRRUST, TFactS, SIGNOR, DoRothEA_A (4 up, 0 down); PMID 11912209
- CSF3 (colony stimulating factor 3): ExTRI2, TFactS; PMID 1709121, 1371974
- CSF3R (colony stimulating factor 3 receptor): ExTRI2; PMID 14737106
- SERPINE1 (serpin family E member 1): ExTRI2; PMID 12843783
- CCL5 (C-C motif chemokine ligand 5): ExTRI2 (2 up, 0 down); PMID 24244375
- HBG1 (hemoglobin subunit gamma 1): GEREDB; PMID 11060036
- CD14 (CD14 molecule): NTNU Curated; PMID 10438498
- UBR2 (ubiquitin protein ligase E3 component n-recognin 2): NTNU Curated; PMID 23568773
- FOXM1 (forkhead box M1): ExTRI2; PMID 24282087
- CDK2 (cyclin dependent kinase 2): ExTRI2; PMID 33163273
- PPARGC1A (PPARG coactivator 1 alpha): ExTRI2, NTNU Curated (3 up, 0 down); PMID 19376136
- DDIT3 (DNA damage inducible transcript 3): ExTRI2, NTNU Curated (5 up, 0 down); PMID 12069855, 12082616, 15781252, 10085237, 8051100, 8662954, 7782352, 11741281
- ATF3 (activating transcription factor 3): NTNU Curated; PMID 20581861
- CYP3A4 (cytochrome P450 family 3 subfamily A member 4): ExTRI2; PMID 12873812
- PLCG1 (phospholipase C gamma 1): ExTRI2; PMID 28100486
- IFNG (interferon gamma): ExTRI2, GEREDB (3 up, 0 down); PMID 20188772, 10587348
- EGR1 (early growth response 1): ExTRI2; PMID 12843783
- SLCO1B3 (solute carrier organic anion transporter family member 1B3): SIGNOR, NTNU Curated (3 up, 0 down); PMID 15322262
- PLA2G2A (phospholipase A2 group IIA): ExTRI2 (2 up, 0 down); PMID 11116053, 12188923
- AVPR2 (arginine vasopressin receptor 2): ExTRI2; PMID 31309319
- ZNF667 (zinc finger protein 667): ExTRI2; PMID 12843783
- FGB (fibrinogen beta chain): ExTRI2; PMID 1718961
- PTGS2 (prostaglandin-endoperoxide synthase 2): ExTRI2, NTNU Curated (11 up, 0 down); PMID 11133817, 11522796, 11673276, 15221958, 16256955, 16399783, 17524357, 18362203 and 3 more
- UCN (urocortin): ExTRI2; PMID 10630405
- CDKN1A (cyclin dependent kinase inhibitor 1A): ExTRI2, NTNU Curated (3 up, 0 down); PMID 10982390, 15041706, 9442037
- EPO (erythropoietin): ExTRI2, GEREDB (3 up, 0 down); PMID 20188772
- PCK1 (phosphoenolpyruvate carboxykinase 1): ExTRI2 (2 up, 0 down); PMID 2147222, 10681569, 7982956, 7601419
- DDIT4 (DNA damage inducible transcript 4): NTNU Curated; PMID 15751966, 16008523, 19439225
- MYC (MYC proto-oncogene, bHLH transcription factor): ExTRI2; PMID 33163273
- LTF (lactotransferrin): SIGNOR (2 up, 0 down); PMID 15588942
- IL4 (interleukin 4): ExTRI2, CytReg; PMID 7665092
- VEGFA (vascular endothelial growth factor A): ExTRI2; PMID 12843783
- CPS1 (carbamoyl-phosphate synthase 1): ExTRI2, NTNU Curated (3 up, 0 down); PMID 9774647, 2476660
- LEP (leptin): ExTRI2, NTNU Curated; PMID 8570651, 12524424, 9492033
- LOX (lysyl oxidase): TFactS
- ASNS (asparagine synthetase (glutamine-hydrolyzing)): NTNU Curated (2 up, 0 down); PMID 23382816

Repressed targets (14):
- AGT (angiotensinogen): ExTRI2, NTNU Curated (1 up, 1 down); PMID 7951412, 9621116, 33925539
- CAT (catalase): ExTRI2; PMID 8855951
- CEBPA (CCAAT enhancer binding protein alpha): ExTRI2 (2 up, 2 down); PMID 32786052, 22558159, 7501458
- CEBPB (CCAAT enhancer binding protein beta): ExTRI2; PMID 32786052
- CEBPD (CCAAT enhancer binding protein delta): ExTRI2; PMID 32786052
- COL2A1 (collagen type II alpha 1 chain): ExTRI2; PMID 18438857
- CYP1A1 (cytochrome P450 family 1 subfamily A member 1): ExTRI2 (2 up, 2 down); PMID 12941938, 16393856
- FOS (Fos proto-oncogene, AP-1 transcription factor subunit): NTNU Curated (1 up, 1 down); PMID 15860545, 10531366
- GOT2 (glutamic-oxaloacetic transaminase 2): ExTRI2; PMID 9688264
- HBB (hemoglobin subunit beta): ExTRI2, TRRUST (1 up, 1 down); PMID 15833715, 8663270
- MIA (MIA SH3 domain containing): ExTRI2 (0 up, 4 down); PMID 12072435, 18438857
- S100A4 (S100 calcium binding protein A4): ExTRI2; PMID 12799648
- SLC2A2 (solute carrier family 2 member 2): ExTRI2; PMID 9806888, 7487103, 12526103
- ZFPM1 (zinc finger protein, FOG family member 1): NTNU Curated; PMID 12032776

Targets with no sign in the literature, given a positive sign by the database's default rules (39):
- MMP28 (matrix metallopeptidase 28): ExTRI2; PMID 12794161
- SLC7A11 (solute carrier family 7 member 11): ExTRI2; PMID 37210575
- XRCC1 (X-ray repair cross complementing 1): ExTRI2; PMID 16255782
- UCP1 (uncoupling protein 1): ExTRI2; PMID 8297376
- ABCC3 (ATP binding cassette subfamily C member 3): ExTRI2; PMID 16132117
- AFP (alpha fetoprotein): ExTRI2; PMID 8985120, 7518671, 1377818
- CYP7A1 (cytochrome P450 family 7 subfamily A member 1): ExTRI2; PMID 8997490, 8182075
- IL1RN (interleukin 1 receptor antagonist): NTNU Curated; PMID 9185517
- FASN (fatty acid synthase): ExTRI2; PMID 8567694
- RETN (resistin): TFactS
- OSR2 (odd-skipped related transciption factor 2): NTNU Curated; PMID 16436053, 22542937
- APOA2 (apolipoprotein A2): NTNU Curated; PMID 8369280
- TAT (tyrosine aminotransferase): ExTRI2; PMID 1672737
- GAPDH (glyceraldehyde-3-phosphate dehydrogenase): ExTRI2; PMID 1386708
- CSN2 (casein beta): ExTRI2; PMID 7491114
- GSTP1 (glutathione S-transferase pi 1): ExTRI2; PMID 16255782
- CRH (corticotropin releasing hormone): NTNU Curated; PMID 9406848
- HPN (hepsin): NTNU Curated; PMID 10411637
- AGTR2 (angiotensin II receptor type 2): ExTRI2; PMID 8986458
- FABP4 (fatty acid binding protein 4): ExTRI2; PMID 1586166
- CYP11B2 (cytochrome P450 family 11 subfamily B member 2): ExTRI2; PMID 33925539
- SCGB1A1 (secretoglobin family 1A member 1): ExTRI2; PMID 9628591, 11193754
- HMOX1 (heme oxygenase 1): ExTRI2; PMID 8288554
- IGFBP1 (insulin like growth factor binding protein 1): ExTRI2; PMID 8817653
- PPARG (peroxisome proliferator activated receptor gamma): NTNU Curated; PMID 10862621, 12524424
- ALOX5AP (arachidonate 5-lipoxygenase activating protein): NTNU Curated; PMID 15625306
- SOD1 (superoxide dismutase 1): ExTRI2; PMID 16255782
- FOXA1 (forkhead box A1): NTNU Curated; PMID 21167261
- DBI (diazepam binding inhibitor, acyl-CoA binding protein): ExTRI2; PMID 8964505
- RORB (RAR related orphan receptor B): ExTRI2; PMID 38114435
- EBP (EBP cholestenol delta-isomerase): ExTRI2; PMID 11980905
- DUSP12 (dual specificity phosphatase 12): ExTRI2; PMID 2121606
- ALDOB (aldolase, fructose-bisphosphate B): ExTRI2; PMID 1956774
- SREBF1 (sterol regulatory element binding transcription factor 1): NTNU Curated; PMID 19811452
- NEUROD6 (neuronal differentiation 6): ExTRI2; PMID 17075921
- GCK (glucokinase): ExTRI2; PMID 1879546
- APOB (apolipoprotein B): NTNU Curated; PMID 8557677
- IL10 (interleukin 10): TFactS
- AKR1B10 (aldo-keto reductase family 1 member B10): NTNU Curated; PMID 19236911

Regulator: CEBPG (CCAAT enhancer binding protein gamma)
